Reaction: hexadecanoate (MNXM108) + sn-glycerol 3-phosphocholine (MNXM1369256) = Lysophosphatidylcholine (homo sapiens, C16:0) cytosol (MNXM146409) + H2O (WATER)
Not balanced or not checked.
Compounds:
- hexadecanoate (MNXM108; chebi:7896), C16H31O2, charge -1, SMILES CCCCCCCCCCCCCCCC(=O)[O-]
- sn-glycerol 3-phosphocholine (MNXM1369256; chebi:16870), C8H20NO6P, charge 0, SMILES C[N+](C)(C)CCOP(=O)([O-])OC[C@H](O)CO
- Lysophosphatidylcholine (homo sapiens, C16:0) cytosol (MNXM146409; biggM:lpchol_hs_16_0)
- H2O (WATER; mnx:WATER), H2O, charge 0, SMILES [H]O[H]

The same reaction in each source database:
- BiGG: Sn-Glycero-3-phosphocholine + H+ + Hexadecanoate (n-C16:0) = H2O H2O + Lysophosphatidylcholine (homo sapiens, C16:0) cytosol

Names: Lysophospholipase (C16:0)

Source identifiers: BiGG LPASE_16_0
MetaNetX MNXR101123
